DDX20 (DEAD (Asp-Glu-Ala-Asp) box polypeptide 20)
Signalling relations curated in SPIKE. Organism: Homo sapiens.

- Interacts with: GEMIN2 (Y2H) [PMID 17145710]; BRF2 (Y2H) [PMID 17145710, 17353931]; PHB2 (Y2H) [PMID 17145710, 17353931]; PRRC2A (IP) [PMID 14667819, 16713569]; KIAA1549L (Y2H) [PMID 14667819]; GEMIN4 (Y2H) [PMID 10725331, 17145710]; PRKAB1 (Y2H) [PMID 17145710, 17353931]; CIAO1 (Y2H) [PMID 17145710, 17353931]; MED19 (Y2H) [PMID 17145710]; GEMIN5 (Y2H) [PMID 17145710]; AGO2 (IP) [PMID 16189514]; SNRPG (IP) [PMID 16189514]; SNRPE (IP) [PMID 16189514]; SNRPD1 (IP) [PMID 16189514]; SNRPD2 (IP) [PMID 16189514]; SMN1 (Y2H) [PMID 17145710]; SIL1 (IP) [PMID 17353931]; MED29 (Y2H) [PMID 17145710]; POLR1E (Y2H) [PMID 17145710, 17353931]; PTP4A3 (Y2H) [PMID 17145710, 17353931]; PNKP (Y2H) [PMID 17145710, 17353931]; GSK3B (Y2H) [PMID 17145710, 17353931]; RNPS1 (Y2H) [PMID 17145710, 17353931]